phosphate acquisition (MetaCyc pathway; reactions matched in BKMS-react)

1. a phosphate monoester + H2O = an alcohol + phosphate
   enzyme: alkaline phosphatase (EC 3.1.3.1) [Homo sapiens ALPP, ALPI, ALPG, ALPL; Mus musculus Iap, Alpg, Alpl; Saccharomyces cerevisiae S288C PHO8; Escherichia coli K-12 phoA; Bacillus subtilis subsp. subtilis str. 168 phoB, phoA, phoD]; acid phosphatase (EC 3.1.3.2) [Homo sapiens ACP7, ACP5, ACP1, ACP2, ACP3; Mus musculus Acp7, Acp5, Acp1, Acp2, Acp3; Saccharomyces cerevisiae S288C PHO3, PHO5, PHO11, PHO12, DIA3, LTP1; Escherichia coli K-12 aphA; Arabidopsis thaliana PAP10, PAP11, PAP12, PAP13, PAP15, PAP17, PAP18, PAP19, PAP20, PAP21, PAP22, PAP23]
   note: general reaction; natural substrates
   ids: KEGG R00626; MetaCyc ACID-PHOSPHATASE-RXN,ALKAPHOSPHA-RXN; BRENDA BR11731
Gene names in square brackets are Swiss-Prot proteins with that EC number.